Pathway figure: The Post-polyketide Synthase Steps in iso-Migrastatin Biosynthesis Featuring Tailoring Enzymes with Broad Substrate Specificity
Paper: The Post-polyketide Synthase Steps in iso-Migrastatin Biosynthesis Featuring Tailoring Enzymes with Broad Substrate Specificity. Ming Ma, et al. J Am Chem Soc. ;135(7):2489-2492. PMC3582021, F2

Caption: Proposed biosynthetic pathway for iso-MGS (1) featuring the iso-MGS AT-less type I PKS that lacks a dehydratase (DH) domain in module-4, a MT domain in module-5, a KR domain in module-8, and a KR and an ER domain in module-10 according to the co-linear PKS model for the biosynthesis of the two nascent products, 10 and 13, and the tailoring enzymes MgsIJK with broad substrate specificity that convert 10 to 12 and 13 to 1. Biosynthesis of the glutarimide starter unit by the loading module, module-2 and module-3 has been previously proposed. Heavy arrows denote the preferred pathway by the tailoring enzymes with thin arrows accounting for metabolites resulted from substrate promiscuity. ACP, acyl carrier protein; AMT, amidotransferase; DH, dehydratase; ER, enoylreductase; KR, ketoreductase; KS, ketosynthase; MT, methyltransferase; TE, thioesterase. [NH2] depicts the amino donor for the AMT domain, [SAM] denotes S-adenosylmethionine as the methyl donor for the MT domain, the ACP domain with an overlaid X is nonfunctional, the domain with ? denotes an unknown function, green ovals depict AT-docking domains, and the yellow domains highlight the missing domains for the iso-MGS AT-less type I PKS predicted according to the co-linear model for the biosynthesis of 10 and 13.,
